Fructose (cpd19015) in ModelSEED biochemistry

formula C6H12O6, charge 0, mass 180.0

Synonyms: arabino-Hexulose

KEGG C01496

Formed in:
- Fructose [outside] <=> Fructose [inside] (rxn29877)